Risovalisib
KEGG drug group DG03302

[Class]
Antineoplastic
DG03139  PI3K inhibitor
Metabolizing enzyme inducer
DG02891  CYP2B6 inducer
DG01640  CYP2C8 inducer
DG02886  CYP2C9 inducer
DG02885  CYP2C19 inducer
DG02853  CYP3A/CYP3A4 inducer

[Members]
D12836  Risovalisib (INN)
D12837  Risovalisib mesilate hydrate (JAN)  <JP>
